Ubiquinone biosynthesis in Caulobacter vibrioides (strain ATCC 19089 / CIP 103742 / CB 15) (Caulobacter crescentus)

Class: Cofactor biosynthesis

Member: Ubiquinone/menaquinone biosynthesis C-methyltransferase UbiE, gene ubiE (CC_3708), UniProt Q9A258, EC 2.1.1.163, 2.1.1.201
  a 2-demethylmenaquinol + S-adenosyl-L-methionine = a menaquinol + S-adenosyl-L-homocysteine + H(+) [RHEA:42640]
  a 2-methoxy-6-(all-trans-polyprenyl)benzene-1,4-diol + S-adenosyl-L-methionine = a 5-methoxy-2-methyl-3-(all-trans-polyprenyl)benzene-1,4-diol + S-adenosyl-L-homocysteine + H(+) [RHEA:28286]
  Function: Methyltransferase required for the conversion of demethylmenaquinol (DMKH2) to menaquinol (MKH2) and the conversion of 2-polyprenyl-6-methoxy-1,4-benzoquinol (DDMQH2) to 2-polyprenyl-3-methyl-6-methoxy-1,4-benzoquinol (DMQH2).
  Evidence for the pathway: by sequence model
Member: Ubiquinone biosynthesis O-methyltransferase, gene ubiG (CC_0840), UniProt Q9A9X1, EC 2.1.1.222, 2.1.1.64
  a 3-demethylubiquinol + S-adenosyl-L-methionine = a ubiquinol + S-adenosyl-L-homocysteine + H(+) [RHEA:44380]
  a 3-(all-trans-polyprenyl)benzene-1,2-diol + S-adenosyl-L-methionine = a 2-methoxy-6-(all-trans-polyprenyl)phenol + S-adenosyl-L-homocysteine + H(+) [RHEA:31411]
  Function: O-methyltransferase that catalyzes the 2 O-methylation steps in the ubiquinone biosynthetic pathway.
  Evidence for the pathway: by sequence model
